Pathway figure: Astragaloside biosynthetic pathway
Paper: Accumulation of Astragalosides and Related Gene Expression in Different Organs of Astragalus Membranaceus Bge. var Mongholicus (Bge.). Yeon Bok Kim, et al. Molecules. 2014 Aug;19(8):10922-10935. PMC6270750, Scheme 1
Automatic matches of the figure's words to Homo sapiens gene names (unchecked): MVP, KLHL27, MVD

Caption: Astragaloside biosynthetic pathway. AACT, acetoacetyl-coenzyme A (CoA) thiolase; CAS, cycloartenol synthase; FPS, farnesyl diphosphate synthase; HMGR, 3-hydroxy-3-methylglutaryl coenzyme A (HMG-CoA) reductase; HMGS, HMG-CoA synthase; IDI, iso-pentenyl diphosphate isomerase; MVD, mevalonate diphosphate decarboxylase; MK, mevalonate kinase; PMK, phosphomevalonate kinase; SE, squalene epoxidase ; SS, squalene synthase; GT, glyosyltransferase; MVA, mevalonic acid; MVP, 5'-phosphomevalonate; MVPP, 5'-diphosphomevalonate; IPP, isopentenyl diphosphate; DMAPP, dimethylallyl diphosphate; FPP, Farnesyl diphosphate.
